MNXR129374: penicillin amidase

Reaction: D-alpha-phenylglycine (MNXM1371218) + 4-nitroaniline (MNXM2087) = D-(-)-alpha-Aminophenylacetic acid 4-nitroanilide (MNXM167511) + H2O (WATER)
Not balanced or not checked.
Compounds:
- D-alpha-phenylglycine (MNXM1371218; chebi:77399), C8H9NO2, charge 0, SMILES [NH3+][C@@H](C(=O)[O-])C1=CC=CC=C1
- 4-nitroaniline (MNXM2087; chebi:17064), C6H6N2O2, charge 0, SMILES NC1=CC=C([N+](=O)[O-])C=C1
- D-(-)-alpha-Aminophenylacetic acid 4-nitroanilide (MNXM167511; sabiorkM:24891)
- H2O (WATER; mnx:WATER), H2O, charge 0, SMILES [H]O[H]
EC numbers: 3.5.1.11 (penicillin amidase)

The same reaction in each source database:
- SABIO-RK 10030: H2O + D-(-)-alpha-Aminophenylacetic acid 4-nitroanilide = 4-Nitroaniline + 2-Amino-2-phenylacetate
